EC 1.5.99.16: 2-(methylaminoethyl)phosphonate dehydrogenase (acceptor)

Class: Oxidoreductases (EC 1.-.-.-) > Acting on the CH-NH group of donors (EC 1.5.-.-) > With other acceptors (EC 1.5.99.-)
Reaction catalysed:
- 2-(methylaminoethyl)phosphonate + A + H2O = phosphonoacetaldehyde + methylamine + AH2
Rhea reactions: 2-(methylaminoethyl)phosphonate + A + H2O = phosphonoacetaldehyde + methylamine + AH2 (RHEA:82003)
Comments:
- Contains FAD.
- The enzyme from Azospirillum sp. B510 reacts about tenfold less efficiently with 2-(ethylaminoethyl)phosphonate and about 400-fold less efficiently with (2-aminoethyl)phosphonate.
- Oxygen is used poorly as an electron acceptor (at least 50-fold less efficiently than the artificial acceptor DCPIP).
- The physiological electron acceptor is unknown.
Cofactors recorded on its proteins: FAD (1)

Swiss-Prot proteins (1 in 1 organisms):
- Azospirillum sp. (strain B510): pbfC (P0DY71)
